Reaction: 1-Carboxyvinyl carboxyphosphonate <-> CO2 + 3-(Hydrohydroxyphosphoryl)pyruvate (SABIO-RK)